MNXR171376: reaction in the MetaNetX namespace

Reaction: NADH + (2S)-2-amino-4-{[(1S)-1-carboxy-2-(1H-imidazol-4-yl)ethyl]amino}butanoate + 2-oxoglutarate + H(+) = pseudopaline + NAD(+) + H2O
Mass and charge balanced.

The same reaction in each source database:
- Rhea 59788: pseudopaline + NAD(+) + H2O = (2S)-2-amino-4-{[(1S)-1-carboxy-2-(1H-imidazol-4-yl)ethyl]amino}butanoate + 2-oxoglutarate + NADH + H(+)
